HisR - Staphylococcaceae
Staphylococcaceae, RegPrecise 3

Biological process: Histidine biosynthesis
Effector: Histidine
Regulator family: TrpR
Regulator type: Transcription factor
Regulation mode: repressor
Genomes: Staphylococcus aureus subsp. aureus N315 (13 genes); Staphylococcus epidermidis ATCC 12228 (12 genes); Staphylococcus haemolyticus JCSC1435 (4 genes); Staphylococcus saprophyticus subsp. saprophyticus ATCC 15305 (13 genes); Staphylococcus carnosus subsp. carnosus TM300 (13 genes); Macrococcus caseolyticus JCSC5402 (3 genes); Staphylococcus capitis SK14 (4 genes)
Most common sites: TACTTTAGTTCGATAGAGTG, CACTTTAGCGCTTTAAAGGG, TACTTTAGTTCGGTAGAGAG, CGCTTTAGTTCGATAGAGCG, CGCTTTAACGCTTTAAAGGA, CACTTTAGTGTGGTAGAGAA

Regulated gene orthologs, most conserved first:
- yuiF (Histidine permease): 7 of 7 genomes (SA0804, SE0637, SH2008, SSP1832, Sca_0548, MCCL_0570, STACA0001_0183)
- SA0805 (putative esterase): 7 of 7 genomes (SA0805, SE0638, SH2007, SSP1831, Sca_0549, MCCL_0571, STACA0001_0182)
- SA0417 (putative sodium-dependent transporter): 7 of 7 genomes (SA0417, SE2326, SH2552, SSP2298, Sca_0085, MCCL_0041, STACA0001_1477)
- hisR (Predicted histidine repressor, TrpR family): 6 of 7 genomes (SA1723, SE1592, SH1044, SSP0883, Sca_1481, STACA0001_1960)
- hisZ (ATP phosphoribosyltransferase regulatory subunit (EC 2.4.2.17)): 4 of 7 genomes (SA2472, SE0270, SSP0431, Sca_0637)
- hisG (ATP phosphoribosyltransferase catalytic subunit (EC 2.4.2.17)): 4 of 7 genomes (SA2471, SE0271, SSP0430, Sca_0636)
- hisD (Histidinol dehydrogenase (EC 1.1.1.23)): 4 of 7 genomes (SA2470, SE0272, SSP0429, Sca_0635)
- hisB (Imidazoleglycerol-phosphate dehydratase (EC 4.2.1.19)): 4 of 7 genomes (SA2468, SE0273, SSP0427, Sca_0633)
- hisH (Imidazole glycerol phosphate synthase amidotransferase subunit (EC 2.4.2.-)): 4 of 7 genomes (SA2467, SE0274, SSP0426, Sca_0632)
- hisA (Phosphoribosylformimino-5-aminoimidazole carboxamide ribotide isomerase (EC 5.3.1.16)): 4 of 7 genomes (SA2466, SE0275, SSP0425, Sca_0631)
- hisF (Imidazole glycerol phosphate synthase cyclase subunit (EC 4.1.3.-)): 4 of 7 genomes (SA2465, SE0276, SSP0424, Sca_0630)
- hisIE (Phosphoribosyl-AMP cyclohydrolase (EC 3.5.4.19) / Phosphoribosyl-ATP pyrophosphatase (EC 3.6.1.31)): 4 of 7 genomes (SA2464, SE0277, SSP0423, Sca_0629)
- hisC (Histidinol-phosphate aminotransferase (EC 2.6.1.9)): 3 of 7 genomes (SA2469, SSP0428, Sca_0634)
